NCS1 (Homo sapiens): relations recorded in Comparative Toxicogenomics Database
Pathway Commons computed the links between genes from records about chemicals. Many just mean that two genes share a chemical or a treatment in the cited papers.

NCS1 has its expression controlled by PIK3CA [PMID 20453058]; TGFB1 [PMID 30165855].
NCS1 is affected by 17beta-estradiol [PMID 30165855, 31614463]; 2,2',4,4'-Tetrabromodiphenyl ether [PMID 23146750]; 5-aza-2'-deoxycytidine [PMID 17908484]; Lactic Acid [PMID 30851411]; N(alpha)-methyl-L-tryptophan [PMID 31054353]; aflatoxin B1 [PMID 22100608, 30157460]; all-trans-retinoic acid [PMID 23724009, 33167477]; benzo[a]pyrene [PMID 26238291, 27901495, 30157460, 34015484]; benzo[a]pyrene diol epoxide I [PMID 26238291]; benzo[e]pyrene [PMID 30157460]; benzoates [PMID 29472718]; cadmium dichloride [PMID 21457566, 26472689, 33453195]; cisplatin [PMID 27392435]; copper(II) sulfate [PMID 19549813]; doxorubicin [PMID 29803840]; glycidyl methacrylate [PMID 36641056]; ivermectin [PMID 32959892]; lead(0) [PMID 28903495]; menadione [PMID 20044591]; methapyrilene [PMID 30157460]; paracetamol [PMID 29067470]; sodium arsenite [PMID 34032870]; sunitinib [PMID 31533062]; temozolomide [PMID 31758290]; tunicamycin [PMID 22378314].
NCS1 is affected by urethane [PMID 28818685]; valproic acid [PMID 25979313, 29154799]; vorinostat [PMID 27188386].